Enzyme: 7-methylguanosine nucleotidase
EC 3.1.3.91
Class: Hydrolases > Acting on ester bonds > Phosphoric-monoester hydrolases
Systematic name: N7-methyl-GMP phosphohydrolase
Also called: cytosolic nucleotidase III-like; cNIII-like; N7-methylguanylate 5'-phosphatase

Reaction
  (1) N7-methyl-GMP + H2O = N7-methyl-guanosine + phosphate
  (2) CMP + H2O = cytidine + phosphate

Reactions in KEGG
  CMP + H2O <=> Cytidine + Orthophosphate (R00511)
  7-Methylguanosine 5'-phosphate + H2O <=> N7-Methylguanosine + Orthophosphate (R10546)

Substrates
  N7-methyl-GMP; H2O; CMP

Products
  N7-methyl-guanosine; phosphate; cytidine

Pathways
  Pyrimidine metabolism (map00240)
  Metabolic pathways (map01100)

Comment
  The enzyme also has low activity with N7-methyl-GDP, producing N7-methyl-GMP. Does not accept AMP or GMP, and has low activity with UMP.

Orthologs
  7-methylguanosine nucleotidase (NT5C3, K24242): human NT5C3B, NT5C3A; Arabidopsis AT2G38680

History
  EC 3.1.3.91 created 2013

References
  Buschmann J et al. Identification of Drosophila and human 7-methyl GMP-specific nucleotidases. J Biol Chem 288:2441-51 (2013) PMID:23223233
